A lipid-related gene of Caenorhabditis elegans (LIPID MAPS Proteome Database).

GO function: O-acyltransferase activity (IEA)
GO process: cellular lipid metabolic process (IEA)
Domains: Glycerol-3-phosphate O-acyltransferase/Dihydroxyacetone phosphate acyltransferase; Phospholipid/glycerol acyltransferase

Name of this entry: acl-7, Protein ACL-7 (Caenorhabditis elegans).